A KEGG ortholog group

Functional classification:
- KEGG Orthology (KO) > Brite Hierarchies > Protein families: genetic information processing > Ubiquitin system
- Enzymes > 2. Transferases > 2.3  Acyltransferases > 2.3.2  Aminoacyltransferases > 2.3.2.27  RING-type E3 ubiquitin transferase
- Ubiquitin system > Ubiquitin ligases (E3) > Single Ring-finger type E3 > Other single Ring-finger type E3

Name of this ortholog: E3 ubiquitin-protein ligase Praja2
KEGG ortholog K10634
Symbol: PJA2
EC: 2.3.2.27

Genes in model organisms:
- Homo sapiens (human): PJA2
- Mus musculus (house mouse): Pja2
- Rattus norvegicus (rat): Pja2
- Danio rerio (zebrafish): pja2

References:
- Lignitto L et al. Control of PKA stability and signalling by the RING ligase praja2. Nat Cell Biol 13:412-22 (2011) PMID:21423175
